Organism: Acetivibrio thermocellus (strain ATCC 27405 / DSM 1237 / JCM 9322 / NBRC 103400 / NCIMB 10682 / NRRL B-4536 / VPI 7372) (Clostridium thermocellum)

Sub-pathway: (S)-dihydroorotate from bicarbonate
Step 2 of 3: Aspartate carbamoyltransferase catalytic subunit, gene pyrB (Cthe_0953), UniProt A3DE08, EC 2.1.3.2
  carbamoyl phosphate + L-aspartate = N-carbamoyl-L-aspartate + phosphate + H(+) [RHEA:20013]
  Evidence for the pathway: by sequence model
Step 3 of 3: Dihydroorotase, gene pyrC (Cthe_0952), UniProt A3DE07, EC 3.5.2.3
  (S)-dihydroorotate + H2O = N-carbamoyl-L-aspartate + H(+) [RHEA:24296]
  Cofactors: Zn(2+)
  Function: Catalyzes the reversible cyclization of carbamoyl aspartate to dihydroorotate.
  Evidence for the pathway: by sequence model

Pathway: UMP biosynthesis via de novo pathway (pyrimidine metabolism) in Acetivibrio thermocellus (strain ATCC 27405 / DSM 1237 / JCM 9322 / NBRC 103400 / NCIMB 10682 / NRRL B-4536 / VPI 7372) (Clostridium thermocellum).
